BioModels MODEL9086953089: Hayer2005_CaMKII_model3 (part 1 of 2)

Publication: PMID 16110334

Compartments: default_compartment (size 1e-18); geometry (size 9e-17); geometry_sbo_1_sbc_ (size 1e-17); geometry_sbo_2_sbc_ (size 5e-15)

Species
- CaM_minus_Ca4 [geometry]: initial 0
- PP1_minus_active [geometry]: initial 1.8
- PP1_minus_active_slash_Deph_minus_thr286_slash_Deph_minus_thr286_cplx [geometry]: initial 0
- PP1_minus_active_slash_Deph_minus_thr286b_slash_Deph_minus_thr286b_cplx [geometry]: initial 0
- PP1_minus_active_slash_Deph_minus_thr305_slash_Deph_minus_thr305_cplx [geometry]: initial 0
- PP1_minus_active_slash_Deph_minus_thr286c_slash_Deph_minus_thr286c_cplx [geometry]: initial 0
- PP1_minus_active_slash_Deph_minus_thr305a_slash_Deph_minus_thr305a_cplx [geometry]: initial 0
- Ca [geometry]: initial 0.08
- PKA_minus_active [geometry]: initial 0
- PKA_minus_active_slash_PKA_minus_phosph_minus_I1_slash_PKA_minus_phosph_minus_I1_cplx [geometry]: initial 0
- PKA_minus_active_slash_PKA_minus_phosph_minus_I1_PSD_slash_PKA_minus_phosph_minus_I1_PSD_cplx [geometry]: initial 0
- PKA_minus_active_slash_phosph_minus_PDE_slash_phosph_minus_PDE_cplx [geometry]: initial 0
- CaMKII_slash_CaMKII [geometry]: initial 20
- CaMKII_slash_CaMKII_minus_CaM [geometry]: initial 0
- CaMKII_slash_CaMKII_minus_thr286_star__minus_CaM [geometry]: initial 0
- CaMKII_slash_CaMKII_star__star__star_ [geometry]: initial 0
- CaMKII_slash_CaMKII_minus_thr286 [geometry]: initial 0
- CaMKII_slash_tot_CaM_CaMKII_slash_CaM_act_305_slash_CaM_act_305_cplx [geometry]: initial 6.3263e-11
- CaMKII_slash_tot_CaM_CaMKII_slash_CaM_act_286_slash_CaM_act_286_cplx [geometry]: initial 2.44537e-08
- CaMKII_slash_tot_autonomous_CaMKII_slash_auton_305_slash_auton_305_cplx [geometry]: initial 4.90056e-08
- CaMKII_slash_tot_autonomous_CaMKII_slash_auton_286_slash_auton_286_cplx [geometry]: initial 1.89444e-05
- CaMKII_slash_CaMK_minus_thr305 [geometry]: initial 0
- CaM_slash_CaM [geometry]: initial 26.3333
- CaM_slash_CaM_minus_PSD [geometry_sbo_1_sbc_]: initial 26.3333
- CaM_minus_Ca3 [geometry]: initial 0
- CaM_minus_TR2_minus_Ca2 [geometry]: initial 0
- PP1_slash_I1 [geometry]: initial 1.8
- PP1_slash_I1_star_ [geometry]: initial 0
- PP1_slash_PP1_minus_I1_star_ [geometry]: initial 0
- PP1_slash_PP1_minus_I1 [geometry]: initial 0
- PP2A [geometry]: initial 0.111111
- PP2A_slash_PP2A_minus_dephosph_minus_I1_slash_PP2A_minus_dephosph_minus_I1_cplx [geometry]: initial 1.99333e-06
- PP2A_slash_PP2A_minus_dephosph_minus_PP1_minus_I_star__slash_PP2A_minus_dephosph_minus_PP1_minus_I_star__cplx [geometry]: initial 0.00691
- PP2A_slash_PP2A_minus_dephosph_minus_I1_PSD_slash_PP2A_minus_dephosph_minus_I1_PSD_cplx [geometry]: initial 2.21556e-07
- PP2A_slash_PP2A_minus_dephosph_minus_PP1_minus_I_star__PSD_slash_PP2A_minus_dephosph_minus_PP1_minus_I_star__PSD_cplx [geometry]: initial 0.00127907
- CaNAB_minus_Ca4 [geometry]: initial 0
- CaNAB_minus_Ca4_slash_dephosph_inhib1_noCaM_slash_dephosph_inhib1_noCaM_cplx [geometry]: initial 0
- CaNAB_minus_Ca4_slash_dephosph_inhib1_noCaM_PSD_slash_dephosph_inhib1_noCaM_PSD_cplx [geometry]: initial 0
- PP2B_slash_CaNAB [geometry]: initial 1
- PP2B_slash_CaNAB_minus_Ca2 [geometry]: initial 0
- CaMKII_minus_thr286_minus_CaM_minus_PSD [geometry_sbo_1_sbc_]: initial 0
- CaMKII_minus_CaM_minus_PSD [geometry_sbo_1_sbc_]: initial 0
- CaMKII_minus_thr286_minus_PSD [geometry_sbo_1_sbc_]: initial 0
- CaMKII_minus_PSD [geometry_sbo_1_sbc_]: initial 0
- CaMKII_star__star__star__minus_PSD [geometry_sbo_1_sbc_]: initial 0
- tot_minus_auto_minus_PSD_slash_auton_minus_305_minus_PSD_slash_auton_minus_305_minus_PSD_cplx [geometry_sbo_1_sbc_]: initial 0
- tot_minus_auto_minus_PSD_slash_auton_minus_286_minus_PSD_slash_auton_minus_286_minus_PSD_cplx [geometry_sbo_1_sbc_]: initial 0
- tot_minus_auto_minus_PSD_slash_auton_minus_autoph_slash_auton_minus_autoph_cplx [geometry_sbo_1_sbc_]: initial 0
- CaM_minus_TR2_minus_Ca2_minus_PSD [geometry_sbo_1_sbc_]: initial 0
- CaM_minus_Ca3_minus_PSD [geometry_sbo_1_sbc_]: initial 0.00254583
- CaM_minus_Ca4_minus_PSD [geometry_sbo_1_sbc_]: initial 0
- Ca_minus_PSD [geometry_sbo_1_sbc_]: initial 0.08
- PP1_PSD_slash_I1 [geometry_sbo_1_sbc_]: initial 4
- PP1_PSD_slash_I1_star_ [geometry_sbo_1_sbc_]: initial 0
- PP1_PSD_slash_PP1_minus_I1_star_ [geometry_sbo_1_sbc_]: initial 0
- PP1_PSD_slash_PP1_minus_I1 [geometry_sbo_1_sbc_]: initial 0
- PP1_minus_active_PSD [geometry_sbo_1_sbc_]: initial 4
- PP1_minus_active_PSD_slash_Deph_minus_thr286_slash_Deph_minus_thr286_cplx [geometry_sbo_1_sbc_]: initial 0
- PP1_minus_active_PSD_slash_Deph_minus_thr286b_slash_Deph_minus_thr286b_cplx [geometry_sbo_1_sbc_]: initial 0
- PP1_minus_active_PSD_slash_Deph_minus_thr305_slash_Deph_minus_thr305_cplx [geometry_sbo_1_sbc_]: initial 0
- PP1_minus_active_PSD_slash_Deph_minus_thr286c_slash_Deph_minus_thr286c_cplx [geometry_sbo_1_sbc_]: initial 0
- PP1_minus_active_PSD_slash_Deph_minus_thr305a_slash_Deph_minus_thr305a_cplx [geometry_sbo_1_sbc_]: initial 0
- NMDAR [geometry_sbo_1_sbc_]: initial 120
- CaM_Ca_n_minus_CaNAB [geometry]: initial 0
- CaM_Ca_n_minus_CaNAB_slash_dephosph_inhib1_slash_dephosph_inhib1_cplx [geometry]: initial 0
- CaM_Ca_n_minus_CaNAB_slash_dephosph_minus_PP1_minus_I_star__slash_dephosph_minus_PP1_minus_I_star__cplx [geometry]: initial 0
- CaM_Ca_n_minus_CaNAB_slash_dephosph_inhib1_PSD_slash_dephosph_inhib1_PSD_cplx [geometry]: initial 0
- CaM_Ca_n_minus_CaNAB_slash_dephosph_minus_PP1_minus_I_star__PSD_slash_dephosph_minus_PP1_minus_I_star__PSD_cplx [geometry]: initial 0
- basal_CaMKII_PSD [geometry_sbo_1_sbc_]: initial 2
- tot_minus_CaM_minus_CaMKII_minus_PSD_slash_CaM_minus_act_minus_305_minus_PSD_slash_CaM_minus_act_minus_305_minus_PSD_cplx [geometry_sbo_1_sbc_]: initial 0
- tot_minus_CaM_minus_CaMKII_minus_PSD_slash_CaM_minus_act_minus_286_minus_PSD_slash_CaM_minus_act_minus_286_minus_PSD_cplx [geometry_sbo_1_sbc_]: initial 0
- tot_minus_CaM_minus_CaMKII_minus_PSD_slash_CaM_act_autoph_slash_CaM_act_autoph_cplx [geometry_sbo_1_sbc_]: initial 0
- cAMP [geometry]: initial 0
- AC_slash_AC1_minus_CaM [geometry]: initial 0
- AC_slash_AC1 [geometry]: initial 0.0740741
- AC_slash_AC2_star_ [geometry]: initial 0
- AC_slash_AC2 [geometry]: initial 0.0740741
- AC_slash_AMP [geometry]: initial 0
- AC_slash_cAMP_minus_PDE [geometry]: initial 0.555556
- AC_slash_cAMP_minus_PDE_slash_PDE_slash_PDE_cplx [geometry]: initial 0
- AC_slash_cAMP_minus_PDE_star_ [geometry]: initial 0
- AC_slash_cAMP_minus_PDE_star__slash_PDE_star__slash_PDE_star__cplx [geometry]: initial 0
- AC_slash_PDE1 [geometry]: initial 2.59259
- AC_slash_PDE1_slash_PDE1_slash_PDE1_cplx [geometry]: initial 0
- AC_slash_CaM_dot_PDE1 [geometry]: initial 0
- AC_slash_CaM_dot_PDE1_slash_CaM_dot_PDE1_slash_CaM_dot_PDE1_cplx [geometry]: initial 0
- AC_slash_cAMP_in_dend [geometry_sbo_2_sbc_]: initial 0
- PKA_slash_R2C2 [geometry]: initial 0.5
- PKA_slash_R2C2_minus_cAMP [geometry]: initial 0
- PKA_slash_R2C2_minus_cAMP2 [geometry]: initial 0
- PKA_slash_R2C2_minus_cAMP3 [geometry]: initial 0
- PKA_slash_R2C2_minus_cAMP4 [geometry]: initial 0
- PKA_slash_R2C_minus_cAMP4 [geometry]: initial 0
- PKA_slash_R2_minus_cAMP4 [geometry]: initial 0
- PKA_slash_PKA_minus_inhibitor [geometry]: initial 0.259259
- PKA_slash_inhibited_minus_PKA [geometry]: initial 0
- PKC_minus_active [geometry]: initial 0.1
- PKC_minus_active_slash_phosph_minus_AC2_slash_phosph_minus_AC2_cplx [geometry]: initial 4.00704e-05
- CaMKII_minus_thr305_minus_PSD [geometry_sbo_1_sbc_]: initial 0
- basal_CaMKII_cyt [geometry]: initial 2; fixed
- Ca_control_cyt [geometry]: initial 0.08; fixed
- Ca_control_PSD [geometry_sbo_1_sbc_]: initial 0.08; fixed
- basal_CaMKII_PSD_control [geometry_sbo_1_sbc_]: initial 2; fixed
- AC_slash_ATP [geometry]: initial 2000; fixed. ATP is present in all cells between 2 and 10 mM. See Lehninger
- PKC_minus_control [geometry]: initial 0.1; fixed
- CaMKII_slash_tot_CaM_CaMKII [geometry]: initial 0; fixed
- CaMKII_slash_tot_autonomous_CaMKII [geometry]: initial 2; fixed
- tot_minus_auto_minus_PSD [geometry_sbo_1_sbc_]: initial 2; fixed
- num_286P_minus_PSD [geometry_sbo_1_sbc_]: initial 0
- actCaMKII_minus_PSD [geometry_sbo_1_sbc_]: initial 2
- tot_CaMKII_PSD [geometry_sbo_1_sbc_]: initial 2
- tot_CaMKII_cyt [geometry]: initial 22
- act_CaMKII_cyt [geometry]: initial 2
- tot_minus_CaM_minus_CaMKII_minus_PSD [geometry_sbo_1_sbc_]: initial 0; fixed

Reactions
1. CaMKII_slash_CaMKII_minus_bind_minus_CaM: CaM_minus_Ca4 [geometry] + CaMKII_slash_CaMKII [geometry] <=> CaMKII_slash_CaMKII_minus_CaM [geometry]
   rate = kf * CaM_minus_Ca4 * CaMKII_slash_CaMKII - kb * CaMKII_slash_CaMKII_minus_CaM
   with kf = 4.49997e-15 litre^2 10^-6 mole^-1 second^-1, kb = 4.5e-16 litre second^-1
   This is tricky. There is some cooperativity here arising from interactions between the subunits of the CAMKII holoenzyme. However, the stoichiometry is 1. Kb/Kf = 6e4 #/cell. Rate is fast (see Hanson et al Neuron 12 943-956 1994) so lets say kb = 10. This gives kf = 1.6667e-4 H&S AnnRev Biochem 92 give tau for dissoc as 0.2 sec at low Ca, 0.4 at high. Low Ca = 100 nM = physiol.
2. CaMKII_slash_CaMK_minus_thr286_minus_bind_minus_CaM: CaMKII_slash_CaMKII_minus_thr286 [geometry] + CaM_minus_Ca4 [geometry] <=> CaMKII_slash_CaMKII_minus_thr286_star__minus_CaM [geometry]
   rate = kf * CaMKII_slash_CaMKII_minus_thr286 * CaM_minus_Ca4 - kb * CaMKII_slash_CaMKII_minus_thr286_star__minus_CaM
   with kf = 9.00169e-14 litre^2 10^-6 mole^-1 second^-1, kb = 9e-18 litre second^-1
   Affinity is up 1000X. Time to release is about 20 sec, so the kb is OK at 0.1 This makes Kf around 1.6666e-3
3. CaM_slash_CaM_minus_TR2_minus_bind_minus_Ca: CaM_slash_CaM [geometry] + 2 Ca [geometry] <=> CaM_minus_TR2_minus_Ca2 [geometry]
   rate = kf * CaM_slash_CaM * Ca^2 - kb * CaM_minus_TR2_minus_Ca2
   with kf = 6.47991e-15 litre^3 10^-6 mole^-2 second^-1, kb = 6.48e-15 litre second^-1
   Lets use the fast rate consts here. Since the rates are so different, I am not sure whether the order is relevant. These correspond to the TR2C fragment. We use the Martin et al rates here, plus the Drabicowski binding consts. All are scaled by 3X to cell temp. kf = 2e-10 kb = 72 Stemmer & Klee: K1=.9, K2=1.1. Assume 1.0uM for both. kb/kf=3.6e11. If kb=72, kf = 2e-10 (Exactly the same !)....
4. CaM_slash_CaM_minus_TR2_minus_Ca2_minus_bind_minus_Ca: CaM_minus_TR2_minus_Ca2 [geometry] + Ca [geometry] <=> CaM_minus_Ca3 [geometry]
   rate = kf * CaM_minus_TR2_minus_Ca2 * Ca - kb * CaM_minus_Ca3
   with kf = 3.24002e-16 litre^2 10^-6 mole^-1 second^-1, kb = 9e-16 litre second^-1
   K3 = 21.5, K4 = 2.8. Assuming that the K4 step happens first, we get kb/kf = 2.8 uM = 1.68e6 so kf =6e-6 assuming kb = 10
5. CaM_slash_CaM_minus_TR2_minus_bind_minus_Ca_minus_PSD: CaM_slash_CaM_minus_PSD [geometry_sbo_1_sbc_] + 2 Ca_minus_PSD [geometry_sbo_1_sbc_] <=> CaM_minus_TR2_minus_Ca2_minus_PSD [geometry_sbo_1_sbc_]
   rate = kf * CaM_slash_CaM_minus_PSD * Ca_minus_PSD^2 - kb * CaM_minus_TR2_minus_Ca2_minus_PSD
   with kf = 7.2e-16 litre^3 10^-6 mole^-2 second^-1, kb = 7.2e-16 litre second^-1
   Lets use the fast rate consts here. Since the rates are so different, I am not sure whether the order is relevant. These correspond to the TR2C fragment. We use the Martin et al rates here, plus the Drabicowski binding consts. All are scaled by 3X to cell temp. kf = 2e-10 kb = 72 Stemmer & Klee: K1=.9, K2=1.1. Assume 1.0uM for both. kb/kf=3.6e11. If kb=72, kf = 2e-10 (Exactly the same !)....
6. CaM_slash_CaM_minus_TR2_minus_Ca2_minus_bind_minus_Ca_minus_PSD: CaM_minus_TR2_minus_Ca2_minus_PSD [geometry_sbo_1_sbc_] + Ca_minus_PSD [geometry_sbo_1_sbc_] <=> CaM_minus_Ca3_minus_PSD [geometry_sbo_1_sbc_]
   rate = kf * CaM_minus_TR2_minus_Ca2_minus_PSD * Ca_minus_PSD - kb * CaM_minus_Ca3_minus_PSD
   with kf = 3.6e-17 litre^2 10^-6 mole^-1 second^-1, kb = 1e-16 litre second^-1
   K3 = 21.5, K4 = 2.8. Assuming that the K4 step happens first, we get kb/kf = 2.8 uM = 1.68e6 so kf =6e-6 assuming kb = 10
7. CaM_slash_CaM_minus_Ca3_minus_bind_minus_Ca_minus_PSD: CaM_minus_Ca3_minus_PSD [geometry_sbo_1_sbc_] + Ca_minus_PSD [geometry_sbo_1_sbc_] <=> CaM_minus_Ca4_minus_PSD [geometry_sbo_1_sbc_]
   rate = kf * CaM_minus_Ca3_minus_PSD * Ca_minus_PSD - kb * CaM_minus_Ca4_minus_PSD
   with kf = 4.65012e-18 litre^2 10^-6 mole^-1 second^-1, kb = 1e-16 litre second^-1
   Use K3 = 21.5 uM here from Stemmer and Klee table 3. kb/kf =21.5 * 6e5 so kf = 7.75e-7, kb = 10
8. PP1_slash_Inact_minus_PP1: PP1_slash_I1_star_ [geometry] + PP1_minus_active [geometry] <=> PP1_slash_PP1_minus_I1_star_ [geometry]
   rate = kf * PP1_slash_I1_star_ * PP1_minus_active - kb * PP1_slash_PP1_minus_I1_star_
   with kf = 4.49983e-14 litre^2 10^-6 mole^-1 second^-1, kb = 9e-18 litre second^-1
   K inhib = 1nM from Cohen Ann Rev Bioch 1989, 4 nM from Foukes et al Assume 2 nM. kf /kb = 8.333e-4
9. PP1_slash_dissoc_minus_PP1_minus_I1: PP1_slash_PP1_minus_I1 [geometry] <=> PP1_minus_active [geometry] + PP1_slash_I1 [geometry]
   rate = kf * PP1_slash_PP1_minus_I1 - kb * PP1_minus_active * PP1_slash_I1
   with kf = 9e-17 litre second^-1, kb = 0 litre^2 10^-6 mole^-1 second^-1
   Let us assume that the equil in this case is very far over to the right. This is probably safe.
10. PP2B_slash_Ca_minus_bind_minus_CaNAB_minus_Ca2: 2 Ca [geometry] + PP2B_slash_CaNAB_minus_Ca2 [geometry] <=> CaNAB_minus_Ca4 [geometry]
   rate = kf * Ca^2 * PP2B_slash_CaNAB_minus_Ca2 - kb * CaNAB_minus_Ca4
   with kf = 3.24008e-16 litre^3 10^-6 mole^-2 second^-1, kb = 9e-17 litre second^-1
   This process is probably much more complicated and involves CaM. However, as I can\'t find detailed info I am bundling this into a single step. Based on Steemer and Klee pg 6863, the Kact is 0.5 uM. kf/kb = 1/(0.5 * 6e5)^2 = 1.11e-11
11. PP2B_slash_Ca_minus_bind_minus_CaNAB: PP2B_slash_CaNAB [geometry] + 2 Ca [geometry] <=> PP2B_slash_CaNAB_minus_Ca2 [geometry]
   rate = kf * PP2B_slash_CaNAB * Ca^2 - kb * PP2B_slash_CaNAB_minus_Ca2
   with kf = 9.0072e-13 litre^3 10^-6 mole^-2 second^-1, kb = 9e-17 litre second^-1
   going on the experience with CaM, we put the fast (high affinity) sites first. We only know (Stemmer and Klee) that the affinity is < 70 nM. Assuming 10 nM at first, we get kf = 2.78e-8, kb = 1. Try 20 nM. kf = 7e-9, kb = 1.
12. PP2B_slash_CaMCa4_minus_bind_minus_CaNAB: CaM_minus_Ca4 [geometry] + CaNAB_minus_Ca4 [geometry] <=> CaM_Ca_n_minus_CaNAB [geometry]
   rate = kf * CaM_minus_Ca4 * CaNAB_minus_Ca4 - kb * CaM_Ca_n_minus_CaNAB
   with kf = 5.39995e-14 litre^2 10^-6 mole^-1 second^-1, kb = 9e-17 litre second^-1
13. CaMKII_minus_bind_minus_CaM_minus_PSD: CaMKII_minus_PSD [geometry_sbo_1_sbc_] + CaM_minus_Ca4_minus_PSD [geometry_sbo_1_sbc_] <=> CaMKII_minus_CaM_minus_PSD [geometry_sbo_1_sbc_]
   rate = kf * CaMKII_minus_PSD * CaM_minus_Ca4_minus_PSD - kb * CaMKII_minus_CaM_minus_PSD
   with kf = 4.99998e-16 litre^2 10^-6 mole^-1 second^-1, kb = 0 litre second^-1
14. transloc_1: CaMKII_slash_CaMKII_minus_CaM [geometry] + NMDAR [geometry_sbo_1_sbc_] <=> CaMKII_minus_CaM_minus_PSD [geometry_sbo_1_sbc_]
   rate = kf * CaMKII_slash_CaMKII_minus_CaM * NMDAR - kb * CaMKII_minus_CaM_minus_PSD
   with kf = 1.08e-20 litre^2 10^-6 mole^-1 second^-1, kb = 0 litre second^-1
   Rates to match curve in fig2 from Shen and Meyer, Science 284:162-166(1999), calculated for 6:1 alpha:beta CaMKII heterodimers
15. transloc_2: CaMKII_slash_CaMKII_minus_thr286_star__minus_CaM [geometry] + NMDAR [geometry_sbo_1_sbc_] <=> CaMKII_minus_thr286_minus_CaM_minus_PSD [geometry_sbo_1_sbc_]
   rate = kf * CaMKII_slash_CaMKII_minus_thr286_star__minus_CaM * NMDAR - kb * CaMKII_minus_thr286_minus_CaM_minus_PSD
   with kf = 1.08e-20 litre^2 10^-6 mole^-1 second^-1, kb = 0 litre second^-1
   Same as for transloc_1
16. back_1: CaMKII_minus_PSD [geometry_sbo_1_sbc_] <=> CaMKII_slash_CaMKII [geometry] + NMDAR [geometry_sbo_1_sbc_]
   rate = kf * CaMKII_minus_PSD - kb * CaMKII_slash_CaMKII * NMDAR
   with kf = 3e-18 litre second^-1, kb = 5.4e-21 litre^2 10^-6 mole^-1 second^-1
   Rates set by the translocation experiments of Shen and Meyer, Science 1999.
17. back_2: CaMKII_minus_thr305_minus_PSD [geometry_sbo_1_sbc_] <=> CaMKII_slash_CaMK_minus_thr305 [geometry] + NMDAR [geometry_sbo_1_sbc_]
   rate = kf * CaMKII_minus_thr305_minus_PSD - kb * CaMKII_slash_CaMK_minus_thr305 * NMDAR
   with kf = 3e-18 litre second^-1, kb = 5.4e-21 litre^2 10^-6 mole^-1 second^-1
   Same as for back_1
18. CaMKII_minus_thr286_minus_bind_minus_CaM_minus_PSD: CaMKII_minus_thr286_minus_PSD [geometry_sbo_1_sbc_] + CaM_minus_Ca4_minus_PSD [geometry_sbo_1_sbc_] <=> CaMKII_minus_thr286_minus_CaM_minus_PSD [geometry_sbo_1_sbc_]
   rate = kf * CaMKII_minus_thr286_minus_PSD * CaM_minus_Ca4_minus_PSD - kb * CaMKII_minus_thr286_minus_CaM_minus_PSD
   with kf = 1.00002e-14 litre^2 10^-6 mole^-1 second^-1, kb = 1e-18 litre second^-1
   Same values as for the main compartment Can the main compartment pool of Ca/CaM be used?
19. equilib: CaM_minus_Ca4_minus_PSD [geometry_sbo_1_sbc_] <=> CaM_minus_Ca4 [geometry]
   rate = kf * CaM_minus_Ca4_minus_PSD - kb * CaM_minus_Ca4
   with kf = 5.4e-15 litre second^-1, kb = 5.4e-15 litre second^-1
   Diffusional equilibrium between PSD- and cytosolic compartment. According to D. Bary in Cell Movements 2nd ed 2001 D for proteins is 5e-7 cm^2/s giving 10 ms for a translocation of 1 um.
20. PP1_PSD_slash_dissoc_minus_PP1_minus_I1: PP1_PSD_slash_PP1_minus_I1 [geometry_sbo_1_sbc_] <=> PP1_PSD_slash_I1 [geometry_sbo_1_sbc_] + PP1_minus_active_PSD [geometry_sbo_1_sbc_]
   rate = kf * PP1_PSD_slash_PP1_minus_I1 - kb * PP1_PSD_slash_I1 * PP1_minus_active_PSD
   with kf = 1e-17 litre second^-1, kb = 0 litre^2 10^-6 mole^-1 second^-1
   Let us assume that the equil in this case is very far over to the right. This is probably safe.
21. Inact_minus_PP1: PP1_PSD_slash_I1_star_ [geometry_sbo_1_sbc_] + PP1_minus_active_PSD [geometry_sbo_1_sbc_] <=> PP1_PSD_slash_PP1_minus_I1_star_ [geometry_sbo_1_sbc_]
   rate = kf * PP1_PSD_slash_I1_star_ * PP1_minus_active_PSD - kb * PP1_PSD_slash_PP1_minus_I1_star_
   with kf = 4.9998e-15 litre^2 10^-6 mole^-1 second^-1, kb = 1e-18 litre second^-1
   K inhib = 1nM from Cohen Ann Rev Bioch 1989, 4 nM from Foukes et al Assume 2 nM. kf /kb = 8.333e-4
22. CaM_minus_Ca3_minus_bind_minus_Ca: CaM_minus_Ca3 [geometry] + Ca [geometry] <=> CaM_minus_Ca4 [geometry]
   rate = kf * CaM_minus_Ca3 * Ca - kb * CaM_minus_Ca4
   with kf = 4.18499e-17 litre^2 10^-6 mole^-1 second^-1, kb = 9e-16 litre second^-1
   Use K3 = 21.5 uM here from Stemmer and Klee table 3. kb/kf =21.5 * 6e5 so kf = 7.75e-7, kb = 10
23. CaMKII_minus_diss_minus_CaM: CaMKII_minus_CaM_minus_PSD [geometry_sbo_1_sbc_] <=> CaM_minus_Ca4_minus_PSD [geometry_sbo_1_sbc_] + CaMKII_minus_PSD [geometry_sbo_1_sbc_]
   rate = kf * CaMKII_minus_CaM_minus_PSD - kb * CaM_minus_Ca4_minus_PSD * CaMKII_minus_PSD
   with kf = 5e-17 litre second^-1, kb = 0 litre^2 10^-6 mole^-1 second^-1
24. Ca_stoch_cyt: Ca_control_cyt [geometry] <=> Ca [geometry]
   rate = kf * Ca_control_cyt - kb * Ca
   with kf = 9e-15 litre second^-1, kb = 9e-15 litre second^-1
25. Ca_stoch_PSD: Ca_control_PSD [geometry_sbo_1_sbc_] <=> Ca_minus_PSD [geometry_sbo_1_sbc_]
   rate = kf * Ca_control_PSD - kb * Ca_minus_PSD
   with kf = 1e-15 litre second^-1, kb = 1e-15 litre second^-1
26. Stoch_Basal_CaMKII_PSD: basal_CaMKII_PSD_control [geometry_sbo_1_sbc_] <=> basal_CaMKII_PSD [geometry_sbo_1_sbc_]
   rate = kf * basal_CaMKII_PSD_control - kb * basal_CaMKII_PSD
   with kf = 1e-17 litre second^-1, kb = 1e-17 litre second^-1
27. PKC_minus_stoch_minus_input: PKC_minus_control [geometry] <=> PKC_minus_active [geometry]
   rate = kf * PKC_minus_control - kb * PKC_minus_active
   with kf = 2.25e-16 litre second^-1, kb = 2.25e-16 litre second^-1
28. AC_slash_CaM_minus_bind_minus_AC1: CaM_minus_Ca4 [geometry] + AC_slash_AC1 [geometry] <=> AC_slash_AC1_minus_CaM [geometry]
   rate = kf * CaM_minus_Ca4 * AC_slash_AC1 - kb * AC_slash_AC1_minus_CaM
   with kf = 4.49997e-15 litre^2 10^-6 mole^-1 second^-1, kb = 9e-17 litre second^-1
   Half-max at 20 nM CaM (Tang et al JBC 266:13 8595-8603 1991 kb/kf = 20 nM = 12000 #/cell so kf = kb/12000 = kb * 8.333e-5
29. AC_slash_dephosph_minus_AC2: AC_slash_AC2_star_ [geometry] <=> AC_slash_AC2 [geometry]
   rate = kf * AC_slash_AC2_star_ - kb * AC_slash_AC2
   with kf = 9e-18 litre second^-1, kb = 0 litre second^-1
   Random rate.
30. AC_slash_dephosph_minus_PDE: AC_slash_cAMP_minus_PDE_star_ [geometry] <=> AC_slash_cAMP_minus_PDE [geometry]
   rate = kf * AC_slash_cAMP_minus_PDE_star_ - kb * AC_slash_cAMP_minus_PDE
   with kf = 9e-19 litre second^-1, kb = 0 litre second^-1
   The rates for this are poorly constrained. In adipocytes (probably a different PDE) the dephosphorylation is complete within 15 min, but there are no intermediate time points so it could be much faster. Identity of phosphatase etc is still unknown.
31. AC_slash_CaM_bind_PDE1: AC_slash_PDE1 [geometry] + CaM_minus_Ca4 [geometry] <=> AC_slash_CaM_dot_PDE1 [geometry]
   rate = kf * AC_slash_PDE1 * CaM_minus_Ca4 - kb * AC_slash_CaM_dot_PDE1
   with kf = 6.47984e-14 litre^2 10^-6 mole^-1 second^-1, kb = 4.5e-16 litre second^-1
   For olf epi PDE1, affinity is 7 nM. Assume same for brain. Reaction should be pretty fast. Assume kb = 5/sec. Then kf = 5 / (0.007 * 6e5) = 1.2e-3
32. AC_slash_cAMP_diffusion: cAMP [geometry] <=> AC_slash_cAMP_in_dend [geometry_sbo_2_sbc_]
   rate = kf * cAMP - kb * AC_slash_cAMP_in_dend
   with kf = 2.7e-14 litre second^-1, kb = 2.7e-14 litre second^-1
   Represents diffusion, from a volume of 9e-20 to 5e-18. Assuming neck dimensions of 0.1 x 0.1 microns, this works out to a diffusion const of about 270 um^2/sec, which is pretty conservative. It is what cAMP does in frog cilia.
33. PKA_slash_cAMP_minus_bind_minus_site_minus_B1: PKA_slash_R2C2 [geometry] + cAMP [geometry] <=> PKA_slash_R2C2_minus_cAMP [geometry]
   rate = kf * PKA_slash_R2C2 * cAMP - kb * PKA_slash_R2C2_minus_cAMP
   with kf = 4.86e-15 litre^2 10^-6 mole^-1 second^-1, kb = 2.97e-15 litre second^-1
   Hasler et al FASEB J 6:2734-2741 1992 say Kd =1e-7M for type II, 5.6e-8 M for type I. Take mean which comes to 2e-13 #/cell Smith et al PNAS USA 78:3 1591-1595 1981 have better data. First kf/kb=2.1e7/M = 3.5e-5 (#/cell). Ogreid and Doskeland Febs Lett 129:2 287-292 1981 have figs suggesting time course of complete assoc is < 1 min.
34. PKA_slash_cAMP_minus_bind_minus_site_minus_B2: PKA_slash_R2C2_minus_cAMP [geometry] + cAMP [geometry] <=> PKA_slash_R2C2_minus_cAMP2 [geometry]
   rate = kf * PKA_slash_R2C2_minus_cAMP * cAMP - kb * PKA_slash_R2C2_minus_cAMP2
   with kf = 4.86e-15 litre^2 10^-6 mole^-1 second^-1, kb = 2.97e-15 litre second^-1
   For now let us set this to the same Km (1e-7M) as site B. This gives kf/kb = .7e-7M * 1e6 / (6e5^2) : 1/(6e5^2) = 2e-13:2.77e-12 Smith et al have better values. They say that this is cooperative, so the consts are now kf/kb =8.3e-4
35. PKA_slash_cAMP_minus_bind_minus_site_minus_A1: PKA_slash_R2C2_minus_cAMP2 [geometry] + cAMP [geometry] <=> PKA_slash_R2C2_minus_cAMP3 [geometry]
   rate = kf * PKA_slash_R2C2_minus_cAMP2 * cAMP - kb * PKA_slash_R2C2_minus_cAMP3
   with kf = 6.75005e-15 litre^2 10^-6 mole^-1 second^-1, kb = 9.9e-15 litre second^-1
36. PKA_slash_cAMP_minus_bind_minus_site_minus_A2: cAMP [geometry] + PKA_slash_R2C2_minus_cAMP3 [geometry] <=> PKA_slash_R2C2_minus_cAMP4 [geometry]
   rate = kf * cAMP * PKA_slash_R2C2_minus_cAMP3 - kb * PKA_slash_R2C2_minus_cAMP4
   with kf = 6.75005e-15 litre^2 10^-6 mole^-1 second^-1, kb = 2.925e-15 litre second^-1
37. PKA_slash_Release_minus_C1: PKA_slash_R2C2_minus_cAMP4 [geometry] <=> PKA_minus_active [geometry] + PKA_slash_R2C_minus_cAMP4 [geometry]
   rate = kf * PKA_slash_R2C2_minus_cAMP4 - kb * PKA_minus_active * PKA_slash_R2C_minus_cAMP4
   with kf = 5.4e-15 litre second^-1, kb = 1.61998e-15 litre^2 10^-6 mole^-1 second^-1
   This has to be fast, as the activation of PKA by cAMP is also fast. kf was 10
38. PKA_slash_Release_minus_C2: PKA_slash_R2C_minus_cAMP4 [geometry] <=> PKA_minus_active [geometry] + PKA_slash_R2_minus_cAMP4 [geometry]
   rate = kf * PKA_slash_R2C_minus_cAMP4 - kb * PKA_minus_active * PKA_slash_R2_minus_cAMP4
   with kf = 5.4e-15 litre second^-1, kb = 1.61998e-15 litre^2 10^-6 mole^-1 second^-1
39. PKA_slash_inhib_minus_PKA: PKA_minus_active [geometry] + PKA_slash_PKA_minus_inhibitor [geometry] <=> PKA_slash_inhibited_minus_PKA [geometry]
   rate = kf * PKA_minus_active * PKA_slash_PKA_minus_inhibitor - kb * PKA_slash_inhibited_minus_PKA
   with kf = 5.39995e-15 litre^2 10^-6 mole^-1 second^-1, kb = 9e-17 litre second^-1
   This has to be set to zero for matching the expts in vitro. In vivo we need to consider the inhibition though. kf = 1e-5 kb = 1
40. PP1_minus_active_slash_Deph_minus_thr286_1: CaMKII_slash_CaMKII_minus_thr286_star__minus_CaM [geometry] + PP1_minus_active [geometry] <=> PP1_minus_active_slash_Deph_minus_thr286_slash_Deph_minus_thr286_cplx [geometry]
   rate = k1 * CaMKII_slash_CaMKII_minus_thr286_star__minus_CaM * PP1_minus_active - k2 * PP1_minus_active_slash_Deph_minus_thr286_slash_Deph_minus_thr286_cplx
   with k1 = 2.20629e-16 litre^2 10^-6 mole^-1 second^-1, k2 = 9e-16 litre second^-1
41. PP1_minus_active_slash_Deph_minus_thr286_2: PP1_minus_active_slash_Deph_minus_thr286_slash_Deph_minus_thr286_cplx [geometry] => CaMKII_slash_CaMKII_minus_CaM [geometry] + PP1_minus_active [geometry]
   rate = k3 * PP1_minus_active_slash_Deph_minus_thr286_slash_Deph_minus_thr286_cplx
   with k3 = 2.25e-16 litre second^-1
42. PP1_minus_active_slash_Deph_minus_thr286b_1: CaMKII_slash_CaMKII_minus_thr286 [geometry] + PP1_minus_active [geometry] <=> PP1_minus_active_slash_Deph_minus_thr286b_slash_Deph_minus_thr286b_cplx [geometry]
   rate = k1 * CaMKII_slash_CaMKII_minus_thr286 * PP1_minus_active - k2 * PP1_minus_active_slash_Deph_minus_thr286b_slash_Deph_minus_thr286b_cplx
   with k1 = 2.20629e-16 litre^2 10^-6 mole^-1 second^-1, k2 = 9e-16 litre second^-1
43. PP1_minus_active_slash_Deph_minus_thr286b_2: PP1_minus_active_slash_Deph_minus_thr286b_slash_Deph_minus_thr286b_cplx [geometry] => CaMKII_slash_CaMKII [geometry] + PP1_minus_active [geometry]
   rate = k3 * PP1_minus_active_slash_Deph_minus_thr286b_slash_Deph_minus_thr286b_cplx
   with k3 = 2.25e-16 litre second^-1
44. PP1_minus_active_slash_Deph_minus_thr305_1: CaMKII_slash_CaMKII_star__star__star_ [geometry] + PP1_minus_active [geometry] <=> PP1_minus_active_slash_Deph_minus_thr305_slash_Deph_minus_thr305_cplx [geometry]
   rate = k1 * CaMKII_slash_CaMKII_star__star__star_ * PP1_minus_active - k2 * PP1_minus_active_slash_Deph_minus_thr305_slash_Deph_minus_thr305_cplx
   with k1 = 2.20629e-16 litre^2 10^-6 mole^-1 second^-1, k2 = 9e-16 litre second^-1
45. PP1_minus_active_slash_Deph_minus_thr305_2: PP1_minus_active_slash_Deph_minus_thr305_slash_Deph_minus_thr305_cplx [geometry] => CaMKII_slash_CaMKII_minus_thr286 [geometry] + PP1_minus_active [geometry]
   rate = k3 * PP1_minus_active_slash_Deph_minus_thr305_slash_Deph_minus_thr305_cplx
   with k3 = 2.25e-16 litre second^-1
46. PP1_minus_active_slash_Deph_minus_thr286c_1: CaMKII_slash_CaMKII_star__star__star_ [geometry] + PP1_minus_active [geometry] <=> PP1_minus_active_slash_Deph_minus_thr286c_slash_Deph_minus_thr286c_cplx [geometry]
   rate = k1 * CaMKII_slash_CaMKII_star__star__star_ * PP1_minus_active - k2 * PP1_minus_active_slash_Deph_minus_thr286c_slash_Deph_minus_thr286c_cplx
   with k1 = 2.20629e-16 litre^2 10^-6 mole^-1 second^-1, k2 = 9e-16 litre second^-1
47. PP1_minus_active_slash_Deph_minus_thr286c_2: PP1_minus_active_slash_Deph_minus_thr286c_slash_Deph_minus_thr286c_cplx [geometry] => CaMKII_slash_CaMK_minus_thr305 [geometry] + PP1_minus_active [geometry]
   rate = k3 * PP1_minus_active_slash_Deph_minus_thr286c_slash_Deph_minus_thr286c_cplx
   with k3 = 2.25e-16 litre second^-1
48. PP1_minus_active_slash_Deph_minus_thr305a_1: CaMKII_slash_CaMK_minus_thr305 [geometry] + PP1_minus_active [geometry] <=> PP1_minus_active_slash_Deph_minus_thr305a_slash_Deph_minus_thr305a_cplx [geometry]
   rate = k1 * CaMKII_slash_CaMK_minus_thr305 * PP1_minus_active - k2 * PP1_minus_active_slash_Deph_minus_thr305a_slash_Deph_minus_thr305a_cplx
   with k1 = 2.20629e-16 litre^2 10^-6 mole^-1 second^-1, k2 = 9e-16 litre second^-1
49. PP1_minus_active_slash_Deph_minus_thr305a_2: PP1_minus_active_slash_Deph_minus_thr305a_slash_Deph_minus_thr305a_cplx [geometry] => CaMKII_slash_CaMKII [geometry] + PP1_minus_active [geometry]
   rate = k3 * PP1_minus_active_slash_Deph_minus_thr305a_slash_Deph_minus_thr305a_cplx
   with k3 = 2.25e-16 litre second^-1
50. PKA_minus_active_slash_PKA_minus_phosph_minus_I1_1: PP1_slash_I1 [geometry] + PKA_minus_active [geometry] <=> PKA_minus_active_slash_PKA_minus_phosph_minus_I1_slash_PKA_minus_phosph_minus_I1_cplx [geometry]
   rate = k1 * PP1_slash_I1 * PKA_minus_active - k2 * PKA_minus_active_slash_PKA_minus_phosph_minus_I1_slash_PKA_minus_phosph_minus_I1_cplx
   with k1 = 5.39995e-16 litre^2 10^-6 mole^-1 second^-1, k2 = 3.24e-15 litre second^-1
   #s from Bramson et al CRC crit rev Biochem 15:2 93-124. They have a huge list of peptide substrates and I have chosen high-ish rates. These consts give too much PKA activity, so lower Vmax 1/3. Now, k1 = 3e-5, k2 = 36, k3 = 9 (still pretty fast). Also lower Km 1/3 so k1 = 1e-5 Cohen et al FEBS Lett 76:182-86 1977 say rate =30% PKA act on phosphokinase beta.
51. PKA_minus_active_slash_PKA_minus_phosph_minus_I1_2: PKA_minus_active_slash_PKA_minus_phosph_minus_I1_slash_PKA_minus_phosph_minus_I1_cplx [geometry] => PP1_slash_I1_star_ [geometry] + PKA_minus_active [geometry]
   rate = k3 * PKA_minus_active_slash_PKA_minus_phosph_minus_I1_slash_PKA_minus_phosph_minus_I1_cplx
   with k3 = 8.1e-16 litre second^-1
52. PKA_minus_active_slash_PKA_minus_phosph_minus_I1_PSD_1: PP1_PSD_slash_I1 [geometry_sbo_1_sbc_] + PKA_minus_active [geometry] <=> PKA_minus_active_slash_PKA_minus_phosph_minus_I1_PSD_slash_PKA_minus_phosph_minus_I1_PSD_cplx [geometry]
   rate = k1 * PP1_PSD_slash_I1 * PKA_minus_active - k2 * PKA_minus_active_slash_PKA_minus_phosph_minus_I1_PSD_slash_PKA_minus_phosph_minus_I1_PSD_cplx
   with k1 = 5.99994e-17 litre^2 10^-6 mole^-1 second^-1, k2 = 3.24e-15 litre second^-1
53. PKA_minus_active_slash_PKA_minus_phosph_minus_I1_PSD_2: PKA_minus_active_slash_PKA_minus_phosph_minus_I1_PSD_slash_PKA_minus_phosph_minus_I1_PSD_cplx [geometry] => PP1_PSD_slash_I1_star_ [geometry_sbo_1_sbc_] + PKA_minus_active [geometry]
   rate = k3 * PKA_minus_active_slash_PKA_minus_phosph_minus_I1_PSD_slash_PKA_minus_phosph_minus_I1_PSD_cplx
   with k3 = 8.1e-16 litre second^-1